Causal activity model. Organism: Mus musculus.

1. activity of Antxr2 [PMID 28604699]
   is causally upstream of or within collagen metabolic process [PMID 28604699]
2. activity of Antxr2 [PMID 28604699]
   is causally upstream of or within uterus development [PMID 28604699]
3. activity of Antxr2 [PMID 28604699]
   is causally upstream of or within single fertilization [PMID 28604699]
4. activity of Antxr2 [PMID 28604699]
   is causally upstream of or within collagen fibril organization [PMID 28604699]
5. activity of Col6a1 [PMID 28604699]
   is causally upstream of or within single fertilization [PMID 28604699]
6. activity of Col6a1 [PMID 28604699]
   is causally upstream of or within uterus development [PMID 28604699]
7. activity of Col6a1 [PMID 28604699]
   is causally upstream of or within collagen fibril organization [PMID 28604699]
8. activity of Col6a1 [PMID 28604699]
   occurs in: lysosome [PMID 28604699]

Gene products: Antxr2, Col6a1

Model: Col6a1, Antxr2 mouse PMID:28604699